(R)-pantothenate biosynthesis in Chromohalobacter israelensis (strain ATCC BAA-138 / DSM 3043 / CIP 106854 / NCIMB 13768 / 1H11) (Chromohalobacter salexigens)

Class: Cofactor biosynthesis

Sub-pathway: (R)-pantoate from 3-methyl-2-oxobutanoate
Step 1 of 2: 3-methyl-2-oxobutanoate hydroxymethyltransferase, gene panB (Csal_3065), UniProt Q1QSZ9, EC 2.1.2.11
  (6R)-5,10-methylene-5,6,7,8-tetrahydrofolate + 3-methyl-2-oxobutanoate + H2O = 2-dehydropantoate + (6S)-5,6,7,8-tetrahydrofolate [RHEA:11824]
  Cofactors: Mg(2+)
  Location: Cytoplasm
  Function: Catalyzes the reversible reaction in which hydroxymethyl group from 5,10-methylenetetrahydrofolate is transferred onto alpha-ketoisovalerate to form ketopantoate.
  Evidence for the pathway: by sequence model

Sub-pathway: beta-alanine from L-aspartate
Step 1 of 1: Aspartate 1-decarboxylase, gene panD (Csal_3067), UniProt Q1QSZ7, EC 4.1.1.11
  L-aspartate + H(+) = beta-alanine + CO2 [RHEA:19497]
  Cofactors: pyruvate
  Location: Cytoplasm
  Function: Catalyzes the pyruvoyl-dependent decarboxylation of aspartate to produce beta-alanine.
  Evidence for the pathway: by sequence model

Sub-pathway: (R)-pantothenate from (R)-pantoate and beta-alanine
Step 1 of 1: Pantothenate synthetase, gene panC (Csal_3066), UniProt Q1QSZ8, EC 6.3.2.1
  (R)-pantoate + beta-alanine + ATP = (R)-pantothenate + AMP + diphosphate + H(+) [RHEA:10912]
  Location: Cytoplasm
  Function: Catalyzes the condensation of pantoate with beta-alanine in an ATP-dependent reaction via a pantoyl-adenylate intermediate.
  Evidence for the pathway: by sequence model
